MNXR137929: cytochrome-aa reductase (menaquinol: 2 protons)

Reaction: 2 PMF [side 1] + menaquinol-8 [side 1] + cytochrome-aa-ox [side 1] = 2 PMF [side 2] + menaquinone-8 [side 1] + cytochrome-aa-red [side 1]
Not balanced or not checked. Transport between compartments.

The same reaction in each source database:
- ModelSEED rxn14423 (cytochrome-aa reductase (menaquinol: 2 protons)): Menaquinol 8 [inside] + cytochrome-aa-ox [inside] = 2 H+ [outside] + Menaquinone 8 [inside] + cytochrome-aa-red [inside]
